One subsystem of Cardiac mitochondrion model, a genome-scale metabolic model of Homo sapiens: 1 reaction.
The model file names no subsystems; reactions are grouped by the subsystem or pathway that their identifiers have in BiGG, VMH, KEGG or MetaCyc, so a group may be only a fragment of its pathway.

1. NAD(P) transhydrogenase, EC 1.6.1.2, 1.6.1.5
   H+ [cytosol] + NADH [mitochondrion] + NADP+ [mitochondrion] <-> H+ [mitochondrion] + NAD+ [mitochondrion] + NADPH [mitochondrion]

Subsystem: NAD Metabolism